nuciferine (part 1 of 2)
Homo sapiens, Comparative Toxicogenomics Database, MeSH C008692

Nuciferine results in decreased expression of protein:
- BCL2, CCND1, CTNNB1, MYC, VEGFA (PMID 25698245)
- CCNE1, CDK2, CDK4 (PMID 38658097)
- HMGCR, YAP1 (PMID 31627466)
- TLR4, TRIM44 (PMID 34011804)
- IL1B (PMID 27180984)
- SQSTM1 (PMID 35755273)
- VIM (PMID 37833979)

Nuciferine binds to protein:
- CYP1A1, CYP1A2, CYP2B6, CYP2C9, CYP2D6, CYP3A4 (PMID 33206508)
- LAMTOR5 (PMID 35755273)
- SLC22A12 (PMID 35687986)

Nuciferine results in increased expression of mRNA:
- AZGP1, CPT1A, FGF21, PNPLA2, PPARA, UCP1 (PMID 35565866)
- BAX (PMID 38658097)

Nuciferine results in decreased expression of mRNA:
- BCL2, CCND1, CCNE1, CDK2, CDK4 (PMID 38658097)
- TRIM44 (PMID 34011804)

Nuciferine results in increased expression of protein:
- AXIN1, BAX (PMID 25698245)
- CTSD, LAMP1 (PMID 35755273)
- CDH1 (PMID 37833979)

Nuciferine results in decreased phosphorylation of protein:
- AKT1 (PMID 27180984)
- MTOR (PMID 37126988)
- RELA (PMID 37833979)

Nuciferine affects the localization of protein:
- CDH5 (PMID 38528077)
- TFEB (PMID 37126988)

Nuciferine results in decreased activity of protein:
- CYP1A2 (PMID 20609070)
- CYP2D6 (PMID 24561383)

Nuciferine results in increased phosphorylation of protein:
- NOS3 (PMID 25409881)
- YAP1 (PMID 31627466)

Nuciferine results in increased activity of protein:
- PPARA (PMID 30129056)
- SLC6A3 (PMID 26963248)

Nuciferine results in increased cleavage of protein:
- CASP3 (PMID 37833979)

Nuciferine results in decreased localization of protein:
- MTOR (PMID 35755273)

Nuciferine analog binds to protein:
- SLC22A12 (PMID 35687986)

Nuciferine results in increased localization of protein:
- TFEB (PMID 35755273)

Interactions in context:
- dorsomorphin inhibits the reaction [nuciferine inhibits the reaction [Palmitic Acid results in increased expression of ACACA mRNA]] (PMID 35565866)
- nuciferine inhibits the reaction [Oleic Acid results in increased expression of ACACA mRNA] (PMID 26539118)
- nuciferine inhibits the reaction [Palmitic Acid results in increased expression of ACACA mRNA] (PMID 35565866)
- nuciferine inhibits the reaction [Palmitic Acid results in decreased expression of ACOX1 mRNA] (PMID 30129056)
- PPARGC1A protein promotes the reaction [nuciferine inhibits the reaction [Palmitic Acid results in decreased expression of ACOX1 mRNA]] (PMID 30129056)
- nuciferine inhibits the reaction [Dehydroepiandrosterone results in increased expression of ACSL4 mRNA] (PMID 39285669)
- nuciferine inhibits the reaction [Dehydroepiandrosterone results in increased expression of ACSL4 protein] (PMID 39285669)
- nuciferine affects the reaction [Epinephrine results in increased activity of ADRB1 protein] (PMID 30155694)
- nuciferine inhibits the reaction [Epinephrine results in increased activity of ADRB2 protein] (PMID 30155694)
- nuciferine analog inhibits the reaction [Uric Acid results in increased phosphorylation of AKT1 protein] (PMID 35687986)
- nuciferine inhibits the reaction [[Glucose deficiency co-treated with Oxygen deficiency] results in decreased phosphorylation of AKT1 protein] (PMID 38528077)
- nuciferine inhibits the reaction [Oleic Acid results in decreased expression of AKT1 mRNA] (PMID 26539118)
- Wortmannin inhibits the reaction [nuciferine inhibits the reaction [[Glucose deficiency co-treated with Oxygen deficiency] results in decreased phosphorylation of AKT1 protein]] (PMID 38528077)
- nuciferine inhibits the reaction [[Glucose deficiency co-treated with Oxygen deficiency] results in decreased phosphorylation of AKT2 protein] (PMID 38528077)
- Wortmannin inhibits the reaction [nuciferine inhibits the reaction [[Glucose deficiency co-treated with Oxygen deficiency] results in decreased phosphorylation of AKT2 protein]] (PMID 38528077)
- nuciferine inhibits the reaction [[Glucose deficiency co-treated with Oxygen deficiency] results in decreased phosphorylation of AKT3 protein] (PMID 38528077)
- Wortmannin inhibits the reaction [nuciferine inhibits the reaction [[Glucose deficiency co-treated with Oxygen deficiency] results in decreased phosphorylation of AKT3 protein]] (PMID 38528077)
- SOX2 protein promotes the reaction [nuciferine inhibits the reaction [Dehydroepiandrosterone results in increased expression of ASCL4 protein]] (PMID 39285669)
- AXIN1 protein affects the reaction [nuciferine results in decreased expression of CCND1 protein] (PMID 25698245)
- AXIN1 protein affects the reaction [nuciferine results in decreased expression of CTNNB1 protein] (PMID 25698245)
- AXIN1 protein affects the reaction [nuciferine results in decreased expression of MYC protein] (PMID 25698245)
- AXIN1 protein affects the reaction [nuciferine results in decreased expression of VEGFA protein] (PMID 25698245)
- [Nicotine co-treated with nuciferine] results in increased expression of AXIN1 protein (PMID 25698245)
- nuciferine inhibits the reaction [Dehydroepiandrosterone results in increased expression of BAX protein] (PMID 39285669)
- nuciferine inhibits the reaction [Nicotine results in decreased expression of BAX protein] (PMID 25698245)
- nuciferine inhibits the reaction [Dehydroepiandrosterone results in decreased expression of BCL2 protein] (PMID 39285669)
- nuciferine inhibits the reaction [Nicotine results in increased expression of BCL2 protein] (PMID 25698245)
- nuciferine inhibits the reaction [Uric Acid results in increased expression of CASP1 protein] (PMID 25499818)
- Neuroprotective Agents inhibits the reaction [nuciferine results in increased expression of CDH1 protein] (PMID 37833979)
- nuciferine inhibits the reaction [[Glucose deficiency co-treated with Oxygen deficiency] results in increased localization of CDH5 protein] (PMID 38528077)
- Wortmannin inhibits the reaction [nuciferine inhibits the reaction [[Glucose deficiency co-treated with Oxygen deficiency] results in increased localization of CDH5 protein]] (PMID 38528077)
- nuciferine inhibits the reaction [Hydrogen Peroxide results in increased expression of CDKN1A mRNA] (PMID 36500241)
- nuciferine inhibits the reaction [Hydrogen Peroxide results in increased expression of CDKN2A mRNA] (PMID 36500241)
- nuciferine inhibits the reaction [Nicotine results in increased expression of CTNNB1 protein] (PMID 25698245)
- nuciferine inhibits the reaction [Hydrogen Peroxide results in increased expression of CXCL1 mRNA] (PMID 36500241)
- nuciferine inhibits the reaction [Hydrogen Peroxide results in increased expression of CXCL2 mRNA] (PMID 36500241)
- nuciferine inhibits the reaction [Hydrogen Peroxide results in increased expression of CXCL8 mRNA] (PMID 36500241)
- nuciferine inhibits the reaction [Hydrogen Peroxide results in increased secretion of CXCL8 protein] (PMID 36500241)
- nuciferine inhibits the reaction [Oleic Acid results in increased secretion of CXCL8 protein] (PMID 26539118)
- [CYP1A1 protein results in increased metabolism of nuciferine] which results in increased abundance of nuciferine metabolite (PMID 33206508)
- [CYP1A2 protein results in increased metabolism of nuciferine] which results in increased abundance of nuciferine metabolite (PMID 33206508)
- [CYP2B6 protein results in increased metabolism of nuciferine] which results in increased abundance of nuciferine metabolite (PMID 33206508)
- [CYP2C19 protein results in increased metabolism of nuciferine] which results in increased abundance of nuciferine metabolite (PMID 33206508)
- [CYP2C8 protein results in increased metabolism of nuciferine] which results in increased abundance of nuciferine metabolite (PMID 33206508)
- [CYP3A4 protein results in increased metabolism of nuciferine] which results in increased abundance of nuciferine metabolite (PMID 33206508)
- [CYP3A5 protein results in increased metabolism of nuciferine] which results in increased abundance of nuciferine metabolite (PMID 33206508)
- [CYP4A11 protein results in increased metabolism of nuciferine] which results in increased abundance of nuciferine metabolite (PMID 33206508)
- nuciferine inhibits the reaction [Palmitic Acid results in decreased expression of EHHADH mRNA] (PMID 30129056)
- PPARGC1A protein promotes the reaction [nuciferine inhibits the reaction [Palmitic Acid results in decreased expression of EHHADH mRNA]] (PMID 30129056)
- dorsomorphin inhibits the reaction [nuciferine inhibits the reaction [Palmitic Acid results in increased expression of FASN mRNA]] (PMID 35565866)
- nuciferine inhibits the reaction [Oleic Acid results in increased expression of FASN mRNA] (PMID 26539118)
- nuciferine inhibits the reaction [Palmitic Acid results in increased expression of FASN mRNA] (PMID 35565866)
- nuciferine inhibits the reaction [Palmitic Acid results in increased expression of FASN protein] (PMID 38006352)
- dorsomorphin inhibits the reaction [nuciferine results in increased expression of FGF21 mRNA] (PMID 35565866)
- nuciferine inhibits the reaction [Palmitic Acid results in decreased expression of FGF21 mRNA] (PMID 30129056)
- PPARGC1A protein promotes the reaction [nuciferine inhibits the reaction [Palmitic Acid results in decreased expression of FGF21 mRNA]] (PMID 30129056)
- nuciferine inhibits the reaction [Hydrogen Peroxide results in increased activity of GLB1 protein] (PMID 36500241)
- nuciferine inhibits the reaction [Nicotine results in increased expression of GPT protein] (PMID 25698245)
- nuciferine inhibits the reaction [Dehydroepiandrosterone results in decreased expression of GPX4 mRNA] (PMID 39285669)
- nuciferine inhibits the reaction [Dehydroepiandrosterone results in decreased expression of GPX4 protein] (PMID 39285669)
- SOX2 protein promotes the reaction [nuciferine inhibits the reaction [Dehydroepiandrosterone results in decreased expression of GPX4 protein]] (PMID 39285669)
- Gemcitabine promotes the reaction [nuciferine results in decreased expression of HMGCR protein] (PMID 31627466)
- PRKAA1 protein affects the reaction [nuciferine results in decreased expression of HMGCR protein] (PMID 31627466)
- PRKAA2 protein affects the reaction [nuciferine results in decreased expression of HMGCR protein] (PMID 31627466)
- nuciferine inhibits the reaction [Palmitic Acid results in decreased expression of HMOX1 protein] (PMID 38006352)
- nuciferine inhibits the reaction [Oleic Acid results in decreased secretion of IL10 protein] (PMID 26539118)
- nuciferine inhibits the reaction [TNF protein results in increased expression of IL1B mRNA] (PMID 38658097)
- nuciferine inhibits the reaction [Uric Acid results in increased secretion of IL1B protein] (PMID 25499818)
- nuciferine inhibits the reaction [Hydrogen Peroxide results in increased expression of IL6 mRNA] (PMID 36500241)
- nuciferine inhibits the reaction [Hydrogen Peroxide results in increased secretion of IL6 protein] (PMID 36500241)
- nuciferine inhibits the reaction [Oleic Acid results in increased secretion of IL6 protein] (PMID 26539118)
- nuciferine inhibits the reaction [TNF protein results in increased expression of IL6 mRNA] (PMID 38658097)
- nuciferine inhibits the reaction [Dehydroepiandrosterone results in increased secretion of LDHA protein] (PMID 39285669)
- dorsomorphin inhibits the reaction [nuciferine inhibits the reaction [Palmitic Acid results in decreased expression of LIPE mRNA]] (PMID 35565866)
- nuciferine inhibits the reaction [Palmitic Acid results in decreased expression of LIPE mRNA] (PMID 35565866)
- nuciferine inhibits the reaction [Palmitic Acid results in decreased expression of LIPE protein] (PMID 38006352)
- nuciferine inhibits the reaction [TNF protein results in increased expression of MMP2 mRNA] (PMID 38658097)
- nuciferine inhibits the reaction [TNF protein results in increased expression of MMP9 mRNA] (PMID 38658097)
- dorsomorphin inhibits the reaction [nuciferine results in decreased phosphorylation of MTOR protein] (PMID 37126988)
- nuciferine inhibits the reaction [TFEB protein binds to MTOR protein] (PMID 35755273)
- nuciferine inhibits the reaction [Palmitic Acid results in increased expression of MYD88 protein] (PMID 38006352)
- nuciferine inhibits the reaction [Uric Acid results in increased expression of MYD88 protein] (PMID 25499818)
- nuciferine inhibits the reaction [Palmitic Acid results in decreased expression of NFE2L2 protein] (PMID 38006352)
- nuciferine inhibits the reaction [Oleic Acid results in increased expression of NFKB1 mRNA] (PMID 26539118)
- nuciferine inhibits the reaction [Palmitic Acid results in increased phosphorylation of NFKBIA protein] (PMID 38006352)
- nuciferine inhibits the reaction [Uric Acid results in increased expression of NLRP3 protein] (PMID 25499818)
- 1,2-bis(2-aminophenoxy)ethane N,N,N',N'-tetraacetic acid acetoxymethyl ester inhibits the reaction [nuciferine results in increased phosphorylation of NOS3 protein] (PMID 25409881)
- nuciferine inhibits the reaction [Palmitic Acid results in decreased expression of NQO1 protein] (PMID 38006352)
- nuciferine inhibits the reaction [Oleic Acid results in increased expression of PASK mRNA] (PMID 26539118)
- nuciferine inhibits the reaction [Oleic Acid results in increased expression of PASK protein] (PMID 26539118)
- nuciferine inhibits the reaction [[Glucose deficiency co-treated with Oxygen deficiency] results in decreased phosphorylation of PIK3R1 protein] (PMID 38528077)
- Wortmannin inhibits the reaction [nuciferine inhibits the reaction [[Glucose deficiency co-treated with Oxygen deficiency] results in decreased phosphorylation of PIK3R1 protein]] (PMID 38528077)
- nuciferine inhibits the reaction [[Glucose deficiency co-treated with Oxygen deficiency] results in decreased phosphorylation of PIK3R2 protein] (PMID 38528077)
- Wortmannin inhibits the reaction [nuciferine inhibits the reaction [[Glucose deficiency co-treated with Oxygen deficiency] results in decreased phosphorylation of PIK3R2 protein]] (PMID 38528077)
- nuciferine inhibits the reaction [[Glucose deficiency co-treated with Oxygen deficiency] results in decreased phosphorylation of PIK3R3 protein] (PMID 38528077)
- Wortmannin inhibits the reaction [nuciferine inhibits the reaction [[Glucose deficiency co-treated with Oxygen deficiency] results in decreased phosphorylation of PIK3R3 protein]] (PMID 38528077)
- nuciferine inhibits the reaction [Palmitic Acid results in decreased expression of PNPLA2 protein] (PMID 38006352)
- [nuciferine co-treated with Palmitic Acid] results in increased expression of PPARA mRNA (PMID 30129056)
- nuciferine inhibits the reaction [Oleic Acid results in increased expression of PPARA mRNA] (PMID 26539118)
- nuciferine inhibits the reaction [Palmitic Acid results in decreased expression of PPARA protein] (PMID 30129056)
- nuciferine inhibits the reaction [Oleic Acid results in increased expression of PPARG mRNA] (PMID 26539118)
- nuciferine inhibits the reaction [Palmitic Acid results in decreased expression of PPARGC1A mRNA] (PMID 30129056)
- nuciferine inhibits the reaction [Palmitic Acid results in decreased expression of PPARGC1A protein] (PMID 30129056)
- nuciferine inhibits the reaction [Palmitic Acid results in decreased phosphorylation of PRKAA1 protein] (PMID 38006352)
